# Zfp488 (zinc finger protein 488)

Organism: Mus musculus
Source: TRRUST v2
Content: regulatory links found by sentence-based text mining and checked by hand

Targets, direction not stated (1):
- Olig1 (oligodendrocyte transcription factor 1): PMID 22355521
